NagR - Clostridia-2
Clostridia-2, RegPrecise 3

Biological process: N-acetylglucosamine utilization
Regulator family: GntR/Others
Regulator type: Transcription factor
Genomes: Clostridium difficile 630 (3 genes); Clostridium hiranonis DSM 13275 (3 genes)
Most common sites: TAATTGGTATATACCAAAAT, AAATTGGTATATACCATATC, TAATTGGTATAGACCAAAAT

Regulated gene orthologs, most conserved first:
- nagR (Transcriptional regulator of N-Acetylglucosamine utilization, GntR family): 2 of 2 genomes (CD1009, CLOHIR_01904)
- nagA (N-acetylglucosamine-6-phosphate deacetylase (EC 3.5.1.25)): 2 of 2 genomes (CD1010, CLOHIR_01905)
- nagB (Glucosamine-6-phosphate deaminase (EC 3.5.99.6)): 2 of 2 genomes (CD1011, CLOHIR_01906)
